Curated chemical-gene interactions, Comparative Toxicogenomics Database
Organism: organism not stated

The compound results in decreased activity of protein:
- PPP1CC (PMID 17187072)

Compound: tautomycin (MeSH C053079)
